Glucose-6-phosphate (G6P) serves as a substrate that can be used in the glycolytic pathway resulting in generation of pyruvate
Update on novel targets and potential treatment avenues in pulmonary hypertension. John C. Huetsch, et al. Am J Physiol Lung Cell Mol Physiol. 2016 Nov 1;311(5):L811-L831. PMC5130539, F1

Glucose-6-phosphate (G6P) serves as a substrate that can be used in the glycolytic pathway resulting in generation of pyruvate. Alternatively, it can be used in the pentose phosphate pathway, in which glucose-6-phosphate dehydrogenase (G6PD) catalyzes a reaction resulting in formation of NADPH as well as precursors for nucleotide synthesis (such as ribulose 5-phosphate).

Candidate Homo sapiens genes, from OCR of the figure and alias matching: G6PD
